Kinetic measurements of one enzymatic reaction
Oryza sativa: tricin synthase (EC 2.1.1.175), ROMT-17 (Q7F8T6). Source: Cation dependent O-methyltransferases from rice (PMID 17943312).
  - forward direction; recombinant; pH 7.5, 37 °C; kcat/Km(Myricetin) 900 M^-1 s^-1, concentration(S-Adenosyl-L-methionine) 0.0001 M, concentration(unknown compound) 0.05 mg/ml, Vmax 0.000695 katal g^-1, Km(Myricetin) 4.4e-05 M
Oryza sativa: tricin synthase (EC 2.1.1.175), ROMT-15 (Q9XGP7). Source: Cation dependent O-methyltransferases from rice (PMID 17943312).
  - forward direction; recombinant; pH 7.5, 37 °C; Vmax 4.21e-06 katal g^-1, kcat/Km(Myricetin) 2740 M^-1 s^-1, concentration(S-Adenosyl-L-methionine) 0.0001 M, Km(Myricetin) 8e-05 M, concentration(unknown compound) 0.02 mg/ml
Serratula tinctoria: quercetin 3-O-methyltransferase (EC 2.1.1.76). Source: Partial purification, kinetic analysis, and amino acid sequence information of a flavonol 3-O-methyltransferase from Serratula tinctoria (PMID 15084728).
  - forward direction; tissue leaf; pH 7.6, 30 °C; Vmax 1.5e-08 mol s^-1 g^-1, concentration(Myricetin) 1e-05 to 0.0001 M, Km(Myricetin) 7e-06 M, concentration(S-Adenosyl-L-methionine) 1e-05 M
Triticum aestivum: tricetin 3',4',5'-O-trimethyltransferase (EC 2.1.1.169), OMT2 (Q38J50). Source: Sequential O-methylation of tricetin by a single gene product in wheat (PMID 16730127).
  - forward direction; tissue leaf; rate law Michaelis-Menten; recombinant; pH 7.6, 30 °C; concentration(Myricetin) 5e-06 to 5e-05 M, concentration(unknown compound) 0.002 mg/ml, Vmax 4.566e-08 katal g^-1, Km(Myricetin) 6.59e-06 M, Vmax/Km(Myricetin) 0.00693 katal M^-1 g^-1, concentration(S-Adenosyl-L-methionine) 4e-05 M
Vitis vinifera: flavonoid 3',5'-methyltransferase (EC 2.1.1.267), FAOMT (C7AE94). Source: A novel cation-dependent O-methyltransferase involved in anthocyanin methylation in grapevine (PMID 19525322).
  - forward direction; tissue berry; rate law Michaelis-Menten; recombinant; pH 7.5; concentration(Myricetin) 3e-06 to 0.0005 M, concentration(S-Adenosyl-L-methionine) 0.0001 M, kcat 0.128 ± 0.005 s^-1, concentration(unknown compound) 0.008 mg/ml, kcat/Km(Myricetin) 6830 ± 790 M^-1 s^-1, Km(Myricetin) 1.9e-05 ± 2e-06 M

Reaction: S-Adenosyl-L-methionine + Myricetin <-> S-Adenosyl-L-homocysteine + Laricitrin (SABIO-RK)